EC 4.2.1.146: L-galactonate dehydratase (BRENDA)
Reaction: L-galactonate = 2-dehydro-3-deoxy-L-galactonate + H2O
Class: Lyases > Carbon-oxygen lyases > Hydro-lyases
Synonyms: LGD1
BRENDA pathways: degradation of sugar acids
MetaCyc pathways: D-galacturonate degradation IV

Protein:
- Trichoderma reesei [Kuivanen 2012]
- gene Bclgd1; Botrytis cinerea [Zhang 2011]
- gene name; Aspergillus niger [Kuivanen 2012]
- lgd1 (Q0QWS4) (Trichoderma reesei); Trichoderma reesei [Kuorelahti 2006]
- lgd1 (Q0QWS4) (i.e. Hypocrea jecorina); Trichoderma reesei, Trichoderma reesei Rut-C30 [Valkonen 2014]

Natural substrates and products:
- L-galactonate -> 2-dehydro-3-deoxy-L-galactonate + H2O; Trichoderma reesei, Trichoderma reesei Rut-C30 [Valkonen 2014]
- L-galactonate -> 2-dehydro-3-deoxy-L-galactonate + H2O (the second enzyme of the fungal pathway for D-galacturonic acid catabolism after the D-galacturonic acid reductase. A deletion of the L-galactonate dehydratase gene in Hypocrea jecorina results in a strain with no growth on D-galacturonic acid); Trichoderma reesei [Kuorelahti 2006]

Substrates and products:
- no activity with D-galactonate, D-gluconate, L-gulonate or D-xylonate; Trichoderma reesei [Kuorelahti 2006]
- D-arabonate -> ? (50% of the activity with L-galactonate); Trichoderma reesei [Kuorelahti 2006]
- L-galactonate -> 2-dehydro-3-deoxy-L-galactonate + H2O; Trichoderma reesei [Kuorelahti 2006]
- L-galactonate -> 2-keto-3-deoxy-L-galactonate + H2O; Botrytis cinerea, Botrytis cinerea B05.10 [Zhang 2011]

Metals and ions:
- divalent cation required; Trichoderma reesei [Kuorelahti 2006]

Inhibitors (-):
- EDTA (5 mM, complete loss of activity); Trichoderma reesei [Kuorelahti 2006]

KM:
- 5 mM for L-galactonate (pH 7.0); Trichoderma reesei [Kuorelahti 2006]

Function:
- the virulence of all Bortrytis cinerea mutants in the D-galacturonic acid catabolic pathway on tomato leaves, apple fruit and bell peppers is unaltered; Botrytis cinerea [Zhang 2011]
- malfunction (DELTAgaaB strains produced L-galactonate at yields of 0.6 to 0.9 g per g of substrate consumed. Intracellular accumulation of L-galactonate suggests that export may be limiting. Deletion of the L-galactonate dehydratase from Aspergillus niger delays induction of D-galacturonate reductase. Deletion of the L-galactonate dehydratase from Aspergillus niger also delayes or prevents induction of the putative D-galacturonate transporter An14g04280); Aspergillus niger [Kuivanen 2012]
- malfunction (Trichoderma reesei DELTAlgd1 strain produces L-galactonate at yields of 0.6 to 0.9 g per g of substrate consumed); Trichoderma reesei [Kuivanen 2012]
- metabolism (the enzyme catalyzes the second step in the D-galacturonic acid catabolic pathway of the fungus); Botrytis cinerea [Zhang 2011]

Expression:
- down-regulated (pectate, pectinate, and galacturonic acid suppress enmzyme expression); Botrytis cinerea [Zhang 2011]
- up-regulated (glucose induces the enzyme); Botrytis cinerea [Zhang 2011]

Source tissue:
- culture condition:L-galactonate-grown cell (L-galactonate dehydratase activity is present in cells grown on D-galacturonic acid but absent when other carbon sources are used for growth); Trichoderma reesei [Kuorelahti 2006]

Variants:
- gene replacement strategy for generating Bortrytis cinerea deletion constructs, complementation study, overview. Targeted gene replacement of all four genes, either separately or in combinations, yields mutants that are affected in growth on D-galacturonic acid, pectate, or pectin as the sole carbon source; Botrytis cinerea [Zhang 2011]
- strain M106, derived from wild-type strain Rut-C30, accumulates L-galactonic acid from provided galacturonic acid due to a L-galactonate dehydratase deletion. Strain M106 maintains higher intracellular pH in the presence of D-galacturonic acid than its parental strain Rut-C30. The acidic external pH caused significant acidification of cytosol; Trichoderma reesei [Valkonen 2014]
- the C-terminal tagging results in an inactive protein while the N-terminal tagging results in a protein with reduced activity. The activity found in the crude extract of the N-terminally tagged protein is about five times lower than the non-tagged protein; Trichoderma reesei [Kuorelahti 2006]

pH optimum:
- 5.2 (assay at); Botrytis cinerea [Zhang 2011]

Temperature optimum:
- 22 °C (assay at room temperature); Botrytis cinerea [Zhang 2011]

Cloning:
- gene Bclgd1, quantitative RT-PCR expression analysis; Botrytis cinerea [Zhang 2011]
- gene lgd1, expression analysis in wild-type and mutant strain, introduction of pHluorin, called RaVC, for the analysis of intracellular pH, the RaVC gene is cloned into expression vector pMV119 using yeast recombinational cloning, and cytosolic localization; Trichoderma reesei [Valkonen 2014]
- the LGD1 protein is tagged with a histidine tag and produced in Saccharomyces cerevisiae. In one construct the C-terminus of the protein was tagged, in another the N-terminal end of the protein; Trichoderma reesei [Kuorelahti 2006]

Application:
- synthesis (extracellular production of L-galactonate in gram quantities from D-galacturonic and polygalacturonic acids. DELTAgaaB strains produce L-galactonate at yields of 0.6 to 0.9 g per g of substrate consumed. Intracellular accumulation of L-galactonate suggests that export may be limiting. Deletion of the L-galactonate dehydratase from Aspergillus niger delays induction of D-galacturonate reductase and overexpression of the reductase improves initial production rates. Deletion of the L-galactonate dehydratase from Aspergillus niger also delays or prevents induction of the putative D-galacturonate transporter An14g04280. Aspergillus nigergaaB produces L-galactonate from polygalacturonate as efficiently as from the monomer); Aspergillus niger [Kuivanen 2012]

Names used:
- LGD1; Trichoderma reesei, Botrytis cinerea [Kuorelahti 2006, Zhang 2011, Valkonen 2014]

References:
[Kuorelahti 2006] Kuorelahti, S.; Jouhten, P.; Maaheimo, H.; Penttilae, M.; Richard, P. L-galactonate dehydratase is part of the fungal path for D-galacturonic acid catabolism (2006), Mol. Microbiol., 61, 1060-1068.
[Zhang 2011] Zhang, L.; Thiewes, H.; van Kan, J.A. The D-galacturonic acid catabolic pathway in Botrytis cinerea (2011), Fungal Genet. Biol., 48, 990-997.
[Kuivanen 2012] Kuivanen, J.; Mojzita, D.; Wang, Y.; Hilditch, S.; Penttilä, M.; Richard, P.; Wiebe, M.G. Engineering filamentous fungi for conversion of D-galacturonic acid to L-galactonic acid (2012), Appl. Environ. Microbiol., 78, 8676-8683.
[Valkonen 2014] Valkonen, M.; Penttilae, M.; Bencina, M. Intracellular pH responses in the industrially important fungus Trichoderma reesei (2014), Fungal Genet. Biol., 70, 86-93 .